L-asparagine biosynthesis in Acanthamoeba polyphaga mimivirus (APMV)

Class: Amino-acid biosynthesis

Sub-pathway: L-asparagine from L-aspartate (L-Gln route)
Step 1 of 1: Probable asparagine synthetase [glutamine-hydrolyzing], gene MIMI_R475, UniProt Q5UQE1, EC 6.3.5.4
  L-aspartate + L-glutamine + ATP + H2O = L-asparagine + L-glutamate + AMP + diphosphate + H(+) [RHEA:12228]
